# nickel and cobalt resistance protein CnrY
KEGG ortholog K24079
Symbol: cnrY
